Relations of Homo sapiens NECTIN2 in Comparative Toxicogenomics Database, through Pathway Commons
This database curates links between chemicals and genes. Its gene-to-gene pairs are inferred by rule, often only because both genes are linked to the same chemical, so the cited papers may not show a direct effect.

NECTIN2 has its expression controlled by NOG [PMID 27188386].
NECTIN2 is affected by 17beta-estradiol [PMID 22574217]; CH-223191 [PMID 29704546]; FR900359 [PMID 37730182]; Resveratrol [PMID 19167446]; S-(1,2-dichlorovinyl)-L-cysteine [PMID 35811015]; Selenium [PMID 19244175]; Silver [PMID 28959546]; Zinc deficiency [PMID 18593933]; aflatoxin B1 [PMID 30157460]; benzatropine [PMID 34122009]; benzo[a]pyrene [PMID 27901495]; benzo[a]pyrene diol epoxide I [PMID 20018196]; bisphenol A [PMID 25047013, 30245210, 30816183, 31601247, 32145629, 32981897 and 2 more]; butan-1-ol [PMID 29432896]; caffeine [PMID 35688186]; clozapine [PMID 34122009]; coumestrol [PMID 19167446]; dorsomorphin [PMID 27188386]; doxorubicin [PMID 29803840]; ivermectin [PMID 32959892]; lipopolysaccharide [PMID 35811015]; nickel atom [PMID 24768652]; paracetamol [PMID 17202762, 21420995, 33387578]; sunitinib [PMID 31533062]; trichostatin A [PMID 24935251].
NECTIN2 is affected by valproic acid [PMID 23179753, 26272509, 27188386, 37505509].